5-phospho-alpha-D-ribose 1-diphosphate biosynthesis in Rattus norvegicus (Rat)

Class: Metabolic intermediate biosynthesis

Sub-pathway: 5-phospho-alpha-D-ribose 1-diphosphate from D-ribose 5-phosphate (route I)
Step 1 of 1: Ribose-phosphate pyrophosphokinase 1, gene Prps1, UniProt P60892, EC 2.7.6.1
  D-ribose 5-phosphate + ATP => 5-phospho-alpha-D-ribose 1-diphosphate + AMP + H(+) [RHEA:15609]
  Cofactors: Mg(2+)
  Regulation: Activated by magnesium and inorganic phosphate.
  Evidence for the pathway: by similarity
Step 1 of 1: Ribose-phosphate pyrophosphokinase 2, gene Prps2, UniProt P09330, EC 2.7.6.1
  D-ribose 5-phosphate + ATP => 5-phospho-alpha-D-ribose 1-diphosphate + AMP + H(+) [RHEA:15609]
  Cofactors: Mg(2+)
  Regulation: Activated by magnesium. Activated by inorganic phosphate (Pi) that binds D-ribose 5-phosphate binding site. Inhibited by GDP. Feedback inhibition by purine nucleotides is less sensitive than inhibition by 2,3-diphosphoglycerate. ADP can regulate enzyme activity through competitive inhibition and allosteric inhibition by affecting the conformation of regulatory flexible (RF) loop. The ADP of allosteric site can interact with RF loop, leading to the regulation of ATP conformation in active site. Competitive inhibition of ADP by binding to the ATP active site in the hexamer where also binds magnesium. Thermal inactivation at 55 degrees Celsius.
  Function: Catalyzes the transfer of the pyrophosphoryl group from ATP to the 1-hydroxyl of ribose-5-phosphate to form 5-phospho-ribosyl-1-pyrophosphate (PRPP), a key intermediate in the biosynthesis of several metabolites including nucleotides, dinucleotides and some amino acids. Involved in the production of newly synthesized ATP/GTP through the purine biosynthesis pathway.
  Evidence for the pathway: by similarity
